GMPPA (Homo sapiens): relations recorded in Comparative Toxicogenomics Database
This database curates links between chemicals and genes. Its gene-to-gene pairs are inferred by rule, often only because both genes are linked to the same chemical, so the cited papers may not show a direct effect.

GMPPA has its state changed by AQP7 [PMID 11972053, 32406909]; AQP9 [PMID 11972053, 19341753, 32406909]; AS3MT [PMID 28537708, 32406909]; CTSL [PMID 23968587, 32406909]; GSTO1 [PMID 16930657, 32406909]; PNP [PMID 12928150, 19248796, 32406909]; SLCO1B1 [PMID 16479312, 32406909].
GMPPA is affected by 17beta-hydroxy-5alpha-androstan-3-one [PMID 29581250]; 2-methylcholine [PMID 21179406]; 4,4'-sulfonyldiphenol [PMID 34186270]; CGP 52608 [PMID 28238834]; Selenium [PMID 19244175]; Vitamin E [PMID 19244175]; Zinc deficiency [PMID 22171008]; acrylamide [PMID 32763439]; aflatoxin B1 [PMID 28458013]; all-trans-retinoic acid [PMID 23724009]; arsenite(3-) [PMID 32406909]; benzo[a]pyrene [PMID 27901495]; bisphenol A [PMID 25181051, 30903817]; cisplatin [PMID 27392435]; copper(II) sulfate [PMID 19549813]; cyclosporin A [PMID 20106945, 21632981, 25562108, 27989131]; entinostat [PMID 27188386]; ivermectin [PMID 32959892]; mifepristone [PMID 17584828]; sodium arsenite [PMID 25879800]; thapsigargin [PMID 22378314]; tunicamycin [PMID 22378314, 29453283]; valproic acid [PMID 17292431, 23179753, 25979313, 28001369].
GMPPA is in a complex with G3BP1; RORA.